ONO-NT 012
Rattus norvegicus, Comparative Toxicogenomics Database, MeSH C095324

Interactions in context:
- ONO-NT 012 inhibits the reaction [Indomethacin results in increased activity of MPO protein] (PMID 11991626)
- ONO-NT 012 inhibits the reaction [Indomethacin results in increased activity of NOS2 protein] (PMID 11991626)
